Regulog: yybP-ykoY - Shewanellaceae
Species: Shewanellaceae
Database: RegPrecise 3
Regulator family: RF00080
Regulator type: RNA regulatory element
Genomes: Shewanella sp MR-4 (1 genes); Shewanella sp MR-7 (1 genes); Shewanella sp ANA-3 (1 genes); Shewanella oneidensis MR-1 (1 genes); Shewanella piezotolerans WP3 (1 genes); Shewanella denitrificans OS217 (1 genes); Shewanella frigidimarina NCIMB 400 (1 genes); Shewanella putrefaciens CN-32 (1 genes); Shewanella loihica PV-4 (1 genes); Shewanella baltica OS155 (1 genes); Shewanella amazonensis SB2B (2 genes); Shewanella sp W3-18-1 (1 genes); Shewanella woodyi ATCC 51908 (1 genes); Shewanella pealeana ATCC 700345 (2 genes); Shewanella sediminis HAW-EB3 (1 genes); Shewanella halifaxensis HAW-EB4 (2 genes)

Regulated gene orthologs, most conserved first:
- COG2119 (Predicted memrane protein, COG2119): 16 of 16 genomes (Shewmr4_3028, Shewmr7_0946, Shewana3_0909, SO_1071, swp_4428, Sden_0682, Sfri_0575, Sputcn32_0914, Shew_3189, Sbal_0895, Sama_2940, Sputw3181_3259, Swoo_3880, Spea_0640, Ssed_3939, Shal_0730)
- ykoY (Membrane protein TerC, possibly involved in tellurium resistance): 3 of 16 genomes (Sama_0510, Spea_1566, Shal_1633)
